Reaction: 2 a reduced TorY protein + 3 H(+) + trimethylamine N-oxide = 2 an oxidized TorY protein + trimethylamine + H2O
Mass and charge balanced.
Compounds:
- a reduced TorY protein (MNXM1089654; metacycM:A-REDUCED-TORY-PROTEIN), C34H32FeN4O4S2*2, charge -2, SMILES [*]SC(C)C1=C(C)C2=CC3=C(C(C)S[*])C(C)=C4C=C5C(C)=C(CCC(=O)[O-])C6=[N+]5[Fe-2]5(N7C(=CC1=[N+]25)C(C)=C(CCC(=O)[O-])C7=C6)N43
- H(+) (MNXM1; mnx:PROTON), H, charge 1, SMILES [H+]
- trimethylamine N-oxide (MNXM736072; chebi:15724), C3H9NO, charge 0, SMILES C[N+](C)(C)[O-]
- an oxidized TorY protein (MNXM1089868; metacycM:an-oxidized-TorY-protein), C34H32FeN4O4S2*2, charge -1, SMILES [*]SC(C)C1=C(C)C2=CC3=C(C(C)S[*])C(C)=C4C=C5C(C)=C(CCC(=O)[O-])C6=[N+]5[Fe-]5(N7C(=CC1=[N+]25)C(C)=C(CCC(=O)[O-])C7=C6)N43
- trimethylamine (MNXM1094294; chebi:58389), C3H10N, charge 1, SMILES C[NH+](C)C
- H2O (WATER; mnx:WATER), H2O, charge 0, SMILES [H]O[H]

The same reaction in each source database:
- MetaCyc: trimethylamine + 2 an oxidized TorY protein + H2O <= trimethylamine N-oxide + 2 a reduced TorY protein + 3 H+

Names: trimethylamine-N-oxide reductase
EC numbers: 1.7.2.3 (trimethylamine-N-oxide reductase)
Source identifiers: MetaCyc RXN-19619
MetaNetX MNXR164388
